MetaCyc pathway: cephamycin C biosynthesis

4 reactions in ModelSEED biochemistry, ordered through shared intermediates.

1. rxn03545 | R05230 | Carbamoylphosphate + Deacetylcephalosporin C => Phosphate + O-Carbamoyl-deacetylcephalosporin C | EC 2.1.3.7
2. rxn25167 | RXN-8811.c | H2O + O-Carbamoyl-deacetylcephalosporin C <=> 2 H+ + 7a-Hydroxy-o-carbamoyl-deacetylcephalosporin C | dG'0 -1.3 +/- 0.5 kcal/mol (eQuilibrator)
3. rxn03615 | R05303 | S-Adenosyl-L-methionine + 7a-Hydroxy-o-carbamoyl-deacetylcephalosporin C <=> S-Adenosyl-homocysteine + H+ + Cephamycin C
4. rxn47490 | unnamed reaction | H2O + O-Carbamoyl-deacetylcephalosporin C + Acceptor <=> 7a-Hydroxy-o-carbamoyl-deacetylcephalosporin C + Donor-H2

Classes: Antibiotic Biosynthesis; Secondary Metabolite Biosynthesis

Contained in: superpathway of penicillin, cephalosporin and cephamycin biosynthesis